Text mining of the figure suggests these Homo sapiens genes: CCL28, FOXP3, TAM

Caption: Finally, expression of T-cell co-stimulatory and co-inhibitory receptors can be modulated by hypoxia as well. In mice challenged with tumors, intratumoral hypoxia increased expression of the co-stimulatory receptor CD137 at the surface of tumor-infiltrating CD8+ T cells in an HIF-1-dependent manner. The ligation of CD137 by agonistic antibodies increased CD8+ T-cell activity based on in vitro increases in production of IFN-γ and TNF-α by CD137+ CD8+ T cells, and on decreased tumor growth in vivo. The beneficial effects of CD137 upregulation on tumor progression were found to be tumor specific; however, as some tumors, such as spontaneous breast carcinoma, were resistant to anti-CD137 immunotherapy. Moreover, antigenic stimulation of T cells was necessary for optimal upregulation of CD137 by hypoxia, implying that only in tumors that were already productively infiltrated by antigen-specific T cells could this benefit tumor immunity. Hypoxia, via a HIF-1a-dependent mechanism, has also been recently shown to induce PD-L1 expression on both tumors cells and myeloid-derived suppressor cells (MDSCs)., Increasing the capacity of tumors and their surrounding stroma expressing PD-L1 to repress T cells via engagement of PD-1 constitutes an additional pathway of T-cell suppression promoted by hypoxia ().
Paper: Hypoxic stress: obstacles and opportunities for innovative immunotherapy of cancer. S Chouaib, et al. Oncogene. ;36(4):439-445. PMC5937267, F1
Pathway figure: Finally, expression of T-cell co-stimulatory and co-inhibitory receptors can be modulated by hypoxia as well
